One subsystem of Haecon_GEMv05, a genome-scale metabolic model of Haemonchus contortus: 11 reactions and 7 genes.

1. MAR00860, EC 2.4.1.86
   lc3Cer + UDP-galactose → H+ + lc4Cer + UDP  (cytosol)
   Genes: V3C99_002188 or V3C99_014280 or V3C99_014509

2. MAR00875, EC 2.4.1.-
   lc3Cer + UDP-galactose → H+ + paragloboside + UDP  (cytosol)
   Genes: V3C99_016014 or V3C99_016015

3. MAR00889, EC 2.4.1.149, 2.4.1.-
   paragloboside + UDP-N-acetylglucosamine → H+ + nLc5Cer + UDP  (cytosol)
   Genes: V3C99_010049

4. MAR00890, EC 2.4.1.-
   nLc5Cer + UDP-galactose → H+ + nLc6Cer + UDP  (cytosol)
   Genes: V3C99_016014 or V3C99_016015

5. MAR00891, EC 2.4.1.149, 2.4.1.-
   nLc6Cer + UDP-N-acetylglucosamine → H+ + nLc7Cer + UDP  (cytosol)
   Genes: V3C99_010049

6. MAR00878, EC 2.4.1.152, 2.4.1.-
   GDP-L-fucose + sialyl-3-paragloboside → GDP + H+ + IV3NeuAc,III3Fuc-nLc4Cer  (cytosol)
   Genes: V3C99_019188

7. MAR00882, EC 2.4.1.152, 2.4.1.-
   GDP-L-fucose + IV2Fuc-nLc4Cer → GDP + H+ + III3,IV2Fuc-nLc4Cer  (cytosol)
   Genes: V3C99_019188

8. MAR00885, EC 2.4.1.-
   type II A antigen + UDP-galactose → G00057 + H+ + UDP  (cytosol)

9. MAR00903, EC 2.4.1.-
   G00072 + UDP-galactose → G00073 + H+ + UDP  (cytosol)

10. MAR00907, EC 2.4.1.-
   G00077 + UDP-galactose → H+ + iso-nLc8Cer + UDP  (cytosol)

11. UDP-alpha-D-galactose:sphingosine 1-beta-galactosyltransferase, EC 2.4.1.23
   sphingosine + UDP-galactose ⇌ H+ + psychosine + UDP  (cytosol)

Genes: V3C99_002188, V3C99_014280, V3C99_014509, V3C99_016014, V3C99_016015, V3C99_019188, V3C99_010049

Subsystem: Glycosphingolipid biosynthesis-lacto and neolacto series